L-asparagine biosynthesis in Escherichia coli O45:K1 (strain S88 / ExPEC)

Class: Amino-acid biosynthesis

Sub-pathway: L-asparagine from L-aspartate (ammonia route)
Step 1 of 1: Aspartate--ammonia ligase, gene asnA (ECS88_4166), UniProt B7MGG4, EC 6.3.1.1
  L-aspartate + NH4(+) + ATP = L-asparagine + AMP + diphosphate + H(+) [RHEA:11372]
  Location: Cytoplasm
  Evidence for the pathway: by sequence model
